vcam1a (ZFIN:ZDB-GENE-060503-172)
GO-CAM causal activity model. Organism: Danio rerio.

Annotated activities:
- vcam1a acts causally upstream of or within lymphangiogenesis [genetic interaction: PMID 25745057]